Oxidative phosphorylation in Dromaius novaehollandiae (Emu)

Class: Energy metabolism

Member: Cytochrome c oxidase subunit 1, gene MT-CO1, UniProt O03524, EC 7.1.1.9
  4 Fe(II)-[cytochrome c] + O2 + 8 H(+)(in) => 4 Fe(III)-[cytochrome c] + 2 H2O + 4 H(+)(out) [RHEA:11436]
  Cofactors: heme, Cu cation
  Location: Mitochondrion inner membrane; Multi-pass membrane protein
  Function: Component of the cytochrome c oxidase, the last enzyme in the mitochondrial electron transport chain which drives oxidative phosphorylation. The respiratory chain contains 3 multisubunit complexes succinate dehydrogenase (complex II, CII), ubiquinol-cytochrome c oxidoreductase (cytochrome b-c1 complex, complex III, CIII) and cytochrome c oxidase (complex IV, CIV), that cooperate to transfer electrons derived from NADH and succinate to molecular oxygen, creating an electrochemical gradient over the inner membrane that drives transmembrane transport and the ATP synthase. Cytochrome c oxidase is the component of the respiratory chain that catalyzes the reduction of oxygen to water. Electrons originating from reduced cytochrome c in the intermembrane space (IMS) are transferred via the dinuclear copper A center (CU(A)) of subunit 2 and heme A of subunit 1 to the active site in subunit 1, a binuclear center (BNC) formed by heme A3 and copper B (CU(B)). The BNC reduces molecular oxygen to 2 water molecules using 4 electrons from cytochrome c in the IMS and 4 protons from the mitochondrial matrix.
  Evidence for the pathway: by similarity
